TGOLN2: innate immunity interactions
Curated in InnateDB. Organism: Homo sapiens.

PLCG1 interacts with TGOLN2 (physical association). peptide array, PMID 17474147